Automatic matches of the figure's words to Homo sapiens gene names (unchecked): CDH13, ATF6, ATF4

Caption: Signaling pathway of GRP78. Upon ER stress, GRP78 separates from UPR sensors (PERK, IRE1 and ATF6) and preferentially associates with unfolded proteins, upon which UPR is activated. These sensors elicit damage control pathways synergistically, activated partially by ATFs (ATF4 and ATF6). The nuclear form ATFs subsequently act on ERSE, increasing the expression of GRP78. Overexpressed GRP78 may be redistributed to the cell surface by means of vesicle transport, recognizing extracellular ligands and activating PI3K/AKT and MAPK signaling pathways. The activation of PI3K/AKT and MAPK signaling pathways may also lead to the rapid induction of GRP78. GRP, glucose-regulated protein; ER, endoplasmic reticulum; UPR, unfolded protein response; PERK, protein kinase-like ER kinase; IRE1, inositol-requiring enzyme 1; ATF, activating transcription factor; ERSE, endoplasmic reticulum stress-response element; PI3 K, phosphoinositide 3-kinase; AKT, protein kinase B; MAPK, mitogen-activated protein kinase; MHC, major histocompatibility complex; Par-4, prostate apoptosis response-4.
Paper: Endoplasmic reticulum chaperone glucose-regulated protein 78 in gastric cancer: An emerging biomarker. Yan Wang, et al. Oncol Lett. 2018 May;15(5):6087-6093. PMC5876464, Figure 1
Pathway figure: Signaling pathway of GRP78
